pyruvate fermentation to acetate III (MetaCyc pathway)

3 reactions in ModelSEED biochemistry, ordered through shared intermediates.

1. ATP + CoA + Acetate <=> ADP + Phosphate + Acetyl-CoA
  Acetate:CoA ligase (ADP-forming), rxn00172; EC 6.2.1.13; dG'0 0.7 +/- 0.5 kcal/mol (openTECR)
2. CoA + Pyruvate + Oxidized-ferredoxins <=> CO2 + Acetyl-CoA + H+ + Reduced-ferredoxins
  pyruvate oxidoreductase, rxn20651; EC 1.2.7.1
3. CoA + Pyruvate + 2 Oxidized-ferredoxins <=> CO2 + Acetyl-CoA + H+ + 2 Reduced-ferredoxins
  unnamed reaction, rxn45876

Classes: Pyruvate Fermentation to Acetate; Fermentation to Butanoate; L-glutamate Degradation; Fermentation to Acetate; Fermentation of Pyruvate; Fermentation to Short-Chain Fatty Acids; ; Carboxylate Degradation; Proteinogenic Amino Acid Degradation; Amino Acid Degradation; Generation of Precursor Metabolite and Energy; Degradation/Utilization/Assimilation

Contained in: pyruvate fermentation to acetate and alanine

Contains: acetate and ATP formation from acetyl-CoA II